p54(nrb)-PSF-matrin3 complex
Homo sapiens, CORUM

This complex binds specifically to inosine-containing RNAs and anchors hyperedited RNAs to the nuclear matrix.

Functions: RNA binding; nucleus; RNA transport; RNA transmembrane transporter activity
Purification: cross-linking study
Reference: PMID 11525732

Subunits (3):
- MATR3 (matrin 3): Matrin-3
- NONO (non-POU domain containing octamer binding): Non-POU domain-containing octamer-binding protein
- SFPQ (splicing factor proline and glutamine rich): Splicing factor, proline- and glutamine-rich
